Relations of Homo sapiens TMEM269 in Comparative Toxicogenomics Database, through Pathway Commons

TMEM269 is affected by BKM120 [PMID 36139627]; acrylamide [PMID 32763439]; aristolochic acid A [PMID 33212167]; cisplatin [PMID 27392435]; sotorasib [PMID 36139627]; trametinib [PMID 36139627].